RALGAPB
Type: protein
Organism: Homo sapiens
Identifier: Q86X10
Protein name: Ral GTPase-activating protein subunit beta

Targets:
1. RALGAPB is a component of RalGAP1 (complex). PMID 21148297
2. RALGAPB is a component of RalGAP2 (complex). PMID 21148297